Kinetic measurements of one enzymatic reaction
Enterococcus hirae: enzyme, EHR_12560 (I6TD45). Source: Accumulation of neutral amino acids by Streptococcus faecalis. Energy coupling by a proton-motive force (PMID 4129287).
  forward direction; pH 7, 25 °C; Km(Threonine) 0.0001 M, Vmax 3.333e-07 mol s^-1 g^-1
  forward direction; pH 7, 25 °C; Km(Threonine) 0.0001 M, Vmax 8.333e-08 mol s^-1 g^-1
  forward direction

Reaction: H+ + Threonine <-> H+ + Threonine (SABIO-RK)